SPIRE2
Organism: Homo sapiens
Identifier: Q8WWL2
Protein name: Protein spire homolog 2

Regulation collected from pathway and interaction resources:
E2F4 (Transcription factor E2F4) regulates transcription of SPIRE2 [HTRIdb; PMID 17531812]

Intercellular roles and location: intracellular, plasma membrane